hypothetical protein (PA0882)

Organism: Pseudomonas aeruginosa PAO1
Location: Cytoplasmic
Specific function: catalytic activity

Gene Ontology
Function: catalytic activity